Text mining of the figure suggests these Homo sapiens genes: CGAS, TPK1, IRF3

Caption: Fn involved in immunotherapy. Fn can activate the cGAS-STING signaling pathway in CRC cells, thereby upregulating PD-L1 expression through NF-κB (p65) transcription and enhancing anti-tumor effects. Fn can also recruit IFN-γ+ CD8+ TILs, increasing IFN-γ production and enhancing the efficacy of anti-PD-L1 therapy, thereby killing tumor cells
Paper: Gut microbiota — bidirectional modulator: role in inflammatory bowel disease and colorectal cancer. Xilun Cui, et al. Front Immunol. 2025;16(NA). PMC12075242, F5
Pathway figure: Fn involved in immunotherapy
